Pathway figure: Transcriptome profiles of blastocysts originating from oocytes matured in follicular fluid from preovulatory follicles of greater or lesser maturity
Paper: Transcriptome profiles of blastocysts originating from oocytes matured in follicular fluid from preovulatory follicles of greater or lesser maturity. Allyson E. Stokes, et al. BMC Genomics. 2025;26(NA). PMC11969919, F4
Candidate Homo sapiens genes, from OCR of the figure and alias matching: ANK3, ARRB1, AXIN2, DBT, FZD6, HHEX, KIF3B, KLF3, MGST1, PCDH17, PRICKLE1, SNTB1, TMEM198B, TTPAL, APC, CTNNB1, CCND1

Caption: Genes involved in positive or negative regulation of the Wnt/β-catenin signaling pathway that differed in expression between blastocysts resulting from oocytes supplemented with follicular fluid of preovulatory follicles of greater or lesser maturity during in vitro oocyte maturation. Bar graphs display counts per million (CPM) of each gene in blastocysts from greater and lesser follicle maturity treatments. Schematic displays gene association with or action on various steps in the Wnt/β-catenin signaling pathway (created using Biorender.com)
